Reaction: D-proline:oxygen oxidoreductase
KEGG reaction R02894

[Equation]
D-Proline + Oxygen <=> 1-Pyrroline-2-carboxylate + Hydrogen peroxide

[Compounds]
- Oxygen (C00007, O2)
- Hydrogen peroxide (C00027, H2O2)
- D-Proline (C00763, C5H9NO2)
- 1-Pyrroline-2-carboxylate (C03564, C5H7NO2)

[Substrate-product pairs]
- D-Proline / 1-Pyrroline-2-carboxylate (RC00135)
- Oxygen / Hydrogen peroxide (RC02755)

[Pathways]
- Arginine and proline metabolism (map00330)
- D-Amino acid metabolism (map00470)
- Metabolic pathways (map01100)

[Enzymes]
- D-amino-acid oxidase (EC 1.4.3.3)

[Orthologs]
- D-amino-acid oxidase (DAO, aao, K00273): human DAO

[Cross-references]
- RHEA: 78262
